Organism: Homo sapiens
Source: CollecTRI
Content: signed transcription factor to target gene interactions collected from curated and text-mined resources

Targets with no sign in the literature, counted as activated by default (3):
- CDK4 (cyclin dependent kinase 4): IntAct; PMID 24951594
- NUCLEOLIN (nucleolin multifunctional protein): IntAct; PMID 24951594
- SRD5A1 (steroid 5 alpha-reductase 1): IntAct; PMID 24951594

Transcription factor: SIN3B (SIN3 transcription regulator family member B)
